Glycine dehydrogenase [decarboxylating], mitochondrial (GCV2, YMR189W, UniProt P49095); also called Glycine cleavage system P protein, Glycine decarboxylase, Glycine decarboxylase complex subunit P

Organism: Saccharomyces cerevisiae S288C
EC: 1.4.4.2
Location: Mitochondrion
General function: Involved in glycine dehydrogenase (decarboxylating) activity
Specific function: The glycine cleavage system (glycine decarboxylase complex) catalyzes the degradation of glycine. The P protein binds the alpha-amino group of glycine through its pyridoxal phosphate cofactor; CO(2) is released and the remaining methylamine moiety is then transferred to the lipoamide cofactor of the H protein

Pathways
Glycine, serine and threonine metabolism (ec00260)

Metabolites
Glycine; Carbon dioxide

Gene Ontology
Function: oxidoreductase activity, acting on the CH-NH2 group of donors; oxidoreductase activity; oxidoreductase activity, acting on the CH-NH2 group of donors, disulfide as acceptor; glycine dehydrogenase (decarboxylating) activity; catalytic activity
Process: cellular metabolic process; cellular amino acid and derivative metabolic process; cellular amino acid metabolic process; oxidation reduction; serine family amino acid metabolic process; glycine metabolic process; metabolic process

References
PMID 8830251, PMID 9169872, PMID 14562106